Possible Homo sapiens genes, matched automatically to the figure's text: GSK3B, LRP5, APC, CCND1

Caption: Regulation of the Wnt/β-catenin signaling pathway. In the off-state, APC, GSK3, Axin and CK1 form into the APC/GSK3/Axin/CK1 complex, which mediates the phosphorylation of β-catenin, repressing Wnt/β-catenin target gene transcription in the cytoplasm. In the on-state, Wnt binds with receptor Fzd and LRP5/6, forming into the Wnt/Fzd/LRP5/6 complex, and then phosphorylates and activates Dvl. Next, Dvl inhibits the activity of the APC/GSK3/Axin/CK1 complex, causing β-catenin to accumulate in the cytoplasm and then translocate into the nucleus to form a complex with the TCF/LEF family and induce gene expression. Phosphorylated β-catenin promotes degradation of TAZ via interaction with YAP/TAZ. sFRP1 inhibits β-catenin, which is inhibited by GSK3β and induces OHT, resulting in primary open-angle glaucoma. TEAD, transcriptional enhancer factor TEF-1; APC, adenomatous polyposis coli; GSK3, glycogen synthase kinase 3; CK1, casein kinase 1; LRP5/6, low-density lipoprotein receptor-related protein 5 or 6; Dvl, Dishevelled; TAZ, transcriptional co-activator with PDZ-binding motif; YAP, Yes-associated protein; sFRP1, secreted frizzled-related protein 1; OHT, ocular hypertension; sFRP1, secreted frizzled-related protein 1; OHT, ocular hypertensive; FzdR, frizzled receptors; LRP5/6R, low-density lipoprotein receptor-related protein 5 or 6; TAZ, transcriptional co-activator with PDZ-binding motif; YAP, Yes-associated protein; Dvl, dishevelled; Axin, axis inhibition protein; APC, adenomatous polyposis coli; GSK3, glycogen synthase kinase 3; CK1, casein kinase 1; β-cat, β-catenin; TCF, T-cell factor family; LEF, lymphocyte enhancer-binding factor.
Paper: Mutual regulation of the Hippo/Wnt/LPA/TGF-β signaling pathways and their roles in glaucoma (Review). Xin Wang, et al. Int J Mol Med. 2018 Mar;41(3):1201-1212. PMC5819904, Figure 2
Pathway figure: Regulation of the Wnt/Beta-catenin signaling pathway
